Pathway figure: Sensing mechanisms for abiotic stress in plants
Paper: How Plants Sense and Respond to Stressful Environments. Jasper Lamers, et al. Plant Physiol. 2020 Apr;182(4):1624-1635. PMC7140927, F1
Candidate Homo sapiens genes, from OCR of the figure and alias matching: ICE1, EGR2, ERF, SOS2, SOS1

Caption: Sensing mechanisms for abiotic stress in plants. The five major abiotic stress conditions described in this article are sensed by separate sensing mechanisms. Key proteins in cold temperature sensing are COLD1 in rice (Oryza sativa) and the OST1 pathway in Arabidopsis. COLD1 interacts with RGA1 during cold temperatures, resulting in increased GTPase activity, which activates an unknown calcium influx channel. OST1 is activated upon NMT1-mediated myristoylation of its interactor EGR2 in response to cold temperatures. OST1 is first autophosphorylated, after which it phosphorylates ICE1, leading to the induction of COR gene expression. High temperatures are sensed through recognition of denatured proteins by HSPs, which subsequently release HSE to induce heat-related gene expression. Alternatively, temperature is perceived by the known red/far-red light receptor phyB. High temperatures increase the speed of conversion of activated phyB (Pfr) into inactive phyB (Pr), resulting in increased PIF4 stabilization and hence repression of light-induced gene expression. Flooding sensing is mediated mainly by ethylene accumulation and decreased NO/oxygen levels. Reduced oxygen levels lead to reduced N-terminal Cys oxidation of ERFVII by PCO1/2. This prevents degradation of C-ERFVII, which can relocalize to the nucleus to mediate expression of genes containing hypoxia-responsive elements to mediate flooding tolerance. Drought is likely sensed by a number of transmembrane proteins. OSCA1 is hypothesized to be activated by increased membrane tension occurring during osmotic stress, resulting in the influx of Ca2+ to mediate downstream signaling responses. A homolog of OSCA1, called CSC1, is also described as an osmotic stress-regulated calcium channel. The TSC contains a membrane-localized signaling kinase (SK) domain attached to a His kinase (HK) domain in which the His residue is phosphorylated upon osmotic stress. The His kinase subsequently phosphorylates the Asp of a regulator domain, which initiates the signaling cascade in response to drought and/or osmotic stress. Osmotic stress leads to dissociation of the plasma membrane from the cell wall, which is sensed by RLKs localized in the plasma membrane that contain a sensory domain protruding into the cell wall. High salinity is sensed by binding of monovalent cations to the negatively charged GlcA of the GIPC sphingolipids. Upon Na+ binding, an unknown calcium influx channel is activated, which results in the activation of the SOS pathway to exclude excess Na+ from the cell. P, Phosphate; Myr, Myristoylation; C2H4, ethylene; PGB1, phytoglobin1; ERFVII, ethylene response factor7; Cox-ERFVII, ERF7 containing the oxidized Cys; MC: monovalent cations.
